A compound

Properties
Formula: C8H10N2S
Exact mass: 166.0565
Mol weight: 166.25

Name of this compound: Ethionamide
KEGG compound C07665

Comment
Same as: D00591

Cross-references
CAS: 536-33-4
PubChem: 9867
ChEBI: 4885
PDB-CCD: 1JA[PDBj]
NIKKAJI: J2.066D
